Transport of unknown mechanism in Cricetulus griseus
Subsystem of iCHOv1_DG44, a genome-scale metabolic model of Cricetulus griseus. It holds 3 reactions.
The model file names no subsystems; reactions are grouped by the subsystem or pathway that their identifiers have in BiGG, VMH, KEGG or MetaCyc, so a group may be only a fragment of its pathway.

1. Release of biotin across the basolatral membrane
   Biotin [cytosol] -> Biotin [extracellular space]

2. Transport of (R)-Pantothenate
   (R)-Pantothenate [extracellular space] <-> (R)-Pantothenate [cytosol]

3. Inorganic phosphate exchange, diffusion
   Phosphate [cytosol] -> Phosphate [extracellular space]